# References for The Ethanol Utilization/Transport (Eut) Protein Family (TC 9.B.75)

Baitsch, D., C. Sandu, R. Brandsch, and G.L. Igloi. (2001). Gene cluster on pAO1 of Arthrobacter nicotinovorans involved in degradation of the plant alkaloid nicotine: cloning, purification, and characterization of 2,6-dihydroxypyridine 3-hydroxylase. J. Bacteriol. 183: 5262-5267.
Brandsch, R. (2006). Microbiology and biochemistry of nicotine degradation. Appl. Microbiol. Biotechnol. 69: 493-498.
Moore, T.C. and J.C. Escalante-Semerena. (2016). The EutQ and EutP proteins are novel acetate kinases involved in ethanolamine catabolism: physiological implications for the function of the ethanolamine metabolosome in Salmonella enterica. Mol. Microbiol. 99: 497-511.